A drug

[Properties]
* Formula: C27H21ClFN3O2
* Exact mass: 473.1306
* Mol weight: 473.92

[Efficacy]
* Diuretic, Vasopressin V2 receptor antagonist

[Targets]
* AVPR2

[Pathways of the targets]
* Neuroactive ligand-receptor interaction (hsa04080)
* Vasopressin-regulated water reabsorption (hsa04962)

[Class]
* Cardiovascular agent
* DG01506  Arginine vasopressin receptor 2 (AVPR2) antagonist

This drug is Lixivaptan (USAN/INN).
KEGG drug D04752

[Classification]
* Drug groups > Cardiovascular agent > DG01506  Arginine vasopressin receptor 2 (AVPR2) antagonist
* Target-based classification of drugs > G Protein-coupled receptors > Rhodopsin family > Vasopressin > AVPR2

[Comment]
* Treatment of nonhypovolemic hyponatremia

[Cross-references]
* CAS: 168079-32-1
* PubChem: 47206571
* LigandBox: D04752
